huperzine A
Danio rerio, Comparative Toxicogenomics Database, MeSH C050426

Effects on cell and tissue processes:
- huperzine A inhibits the reaction [O,O-diethyl O-3,5,6-trichloro-2-pyridyl phosphate results in increased head development], in Head (PMID 27655295)
